Each herb in fighting cancer through oxidative stress pathways
The Impact of Herbal Infusion Consumption on Oxidative Stress and Cancer: The Good, the Bad, the Misunderstood. Wamidh H. Talib, et al. Molecules. 2020 Sep;25(18):4207. PMC7570648, F2

The role of each herb in fighting cancer through oxidative stress pathways. ROS and free radicals are reduced by lemon, ginger, marjoram, green tea, lemon verbena, sage, chamomile, damask rose, primrose, Hibiscus sabdariffa L. (HS), Punica granatum (PG), cumin, Mellissa officinalis L. (MO) and rosemary (RO). Moreover, antioxidant enzymes are increased via lemon, wild thyme, sage, cinnamon, chamomile and MO, on the other hand, green tea reduce ROS-inducing enzymes. Clearly, HS and PG reduce the activity of (NF)-κB, which induce the proinflammatory cytokines (e.g., TNF-a, IL-1, IL-6 and IL-8), and they repress VEGF, besides PG inhibition activity on P13k/AKT pathway and HS inhibition activity on JNK and RAS pathways. As observed, ginger and PG paly important role on MMPs inhibition. Wild thyme increases the activity of PTEN, which consequently reduce P13k/AKT pathway. Finally, RO have the ability to scavenge free radicals and have a role in prevention of Akt.

Candidate Homo sapiens genes, from OCR of the figure and alias matching: CAT, PTEN, HIF1A
